EC 1.14.14.66: marmesin synthase

Reaction catalysed:
- demethylsuberosin + reduced [NADPH--hemoprotein reductase] + O2 = (7S)-marmesin + oxidized [NADPH--hemoprotein reductase] + H2O + H(+)
Comments:
- Involved in psoralen biosynthesis, see EC 1.14.13.102.
Class: Oxidoreductases (EC 1.-.-.-) > Acting on paired donors, with incorporation or reduction of molecular oxygen. The oxygen incorporated need not be derived from O2 (EC 1.14.-.-) > With reduced flavin or flavoprotein as one donor, and incorporation of one atom of oxygen (EC 1.14.14.-)
Rhea reactions: demethylsuberosin + reduced [NADPH--hemoprotein reductase] + O2 = (7S)-marmesin + oxidized [NADPH--hemoprotein reductase] + H2O + H(+) (RHEA:32471)
